SynGO synapse annotation of Kif1b
Organism: Mus musculus
Type: Gene Ontology causal activity model
Rationale: Figure 3: "Examples of localization of KIF1Bβ at postsynaptic sites (co-localization with polymerized F-actin, as revealed by phalloidin staining) are indicated with white arrows (blue and red color merges to purple), while examples of co-localization of KIF1B and synaptophysin (a presynaptic marker) are indicated with yellow arrows (green and red color merges to yellow)". Experimental description: M&M: "Spinal motor neurons and cortical neurons were obtained from E18-19 mice." antibody; "A rabbit polyclonal antibody to synthetic peptide IRSKLSRRCPSQSKY [aa residues 1,756-1,770 in human KIF1Bβ (NM015074)] was custom-made and affinity-purified by Peptide Speciality Laboratories, Germany. It was used at a dilution of 1:500 for immunoblotting and 1:300 for immunofluorescence (IF)."
Gene products: Kif1b

Annotated activities:
1. activity of Kif1b [cell-based assay, confocal microscopy, immunodetection assay: PMID 22945799]
   occurs in: postsynapse [PMID 22945799]